Pathway: CTP biosynthesis via salvage pathway
Organism: Histophilus somni (strain 129Pt) (Haemophilus somnus)

Class: Pyrimidine metabolism

Sub-pathway: CTP from cytidine
Step 1 of 3: Uridine kinase, gene udk (HS_0644), UniProt Q0I2Y9, EC 2.7.1.48
  uridine + ATP = UMP + ADP + H(+) [RHEA:16825]
  cytidine + ATP = CMP + ADP + H(+) [RHEA:24674]
  Location: Cytoplasm
  Evidence for the pathway: by sequence model
